MNXR164798: reaction in the MetaNetX namespace

Reaction: a reduced two electron carrier + (5R)-5-hydroxycyclohexa-1,3-diene-1-carbonyl-CoA = (5S)-5-hydroxycyclohex-1-ene-1-carbonyl-CoA + Acceptor
Not balanced or not checked.
Compounds:
- a reduced two electron carrier (MNXM36; metacycM:Donor-H2), H4*, charge 0, SMILES [H][*]([H])([H])[H]
- (5R)-5-hydroxycyclohexa-1,3-diene-1-carbonyl-CoA (MNXM819363; metacycM:CPD-22106), C28H38N7O18P3S, charge -4, SMILES CC(C)(COP(=O)([O-])OP(=O)([O-])OC[C@H]1O[C@@H](N2C=NC3=C2N=CN=C3N)[C@H](O)[C@@H]1OP(=O)([O-])[O-])[C@@H](O)C(=O)NCCC(=O)NCCSC(=O)C1=CC=C[C@H](O)C1
- (5S)-5-hydroxycyclohex-1-ene-1-carbonyl-CoA (MNXM747785; chebi:144830), C28H40N7O18P3S, charge -4, SMILES CC(C)(COP(=O)([O-])OP(=O)([O-])OC[C@H]1O[C@@H](N2C=NC3=C2N=CN=C3N)[C@H](O)[C@@H]1OP(=O)([O-])[O-])[C@@H](O)C(=O)NCCC(=O)NCCSC(=O)C1=CCC[C@H](O)C1
- Acceptor (MNXM8975; keggC:C00028)
EC numbers: 1.3.1.M23

The same reaction in each source database:
- MetaCyc RXN-20420: (5S)-5-hydroxycyclohex-1-ene-1-carbonyl-CoA + an oxidized electron carrier <= (5R)-5-hydroxycyclohexa-1,3-diene-1-carbonyl-CoA + a reduced two electron carrier
